STK38: innate immunity interactions
Curated in InnateDB. Organism: Homo sapiens.

STK38 interacts with MYSM1 (physical association). pull down, epithelial cell, embryonic kidney cell line, PMID 17707232; affinity chromatography technology, PMID 17707232